# UDP-glucuronate:luteolin-7-O-beta-D-glucuronide 2''-O-glucuronosyltransferase
KEGG reaction R06827

Equation
Luteolin 7-O-glucuronide + UDP-glucuronate <=> Luteolin 7-O-[beta-D-glucuronosyl-(1->2)-beta-D-glucuronide] + UDP

Compounds
  UDP (C00015, C9H14N2O12P2)
  UDP-glucuronate (C00167, C15H22N2O18P2)
  Luteolin 7-O-glucuronide (C03515, C21H18O12)
  Luteolin 7-O-[beta-D-glucuronosyl-(1->2)-beta-D-glucuronide] (C12632, C27H26O18)

Substrate-product pairs
  UDP / UDP-glucuronate (RC00005)
  Luteolin 7-O-glucuronide / Luteolin 7-O-[beta-D-glucuronosyl-(1->2)-beta-D-glucuronide] (RC00049)

Pathways
  Flavone and flavonol biosynthesis (map00944)

Enzymes
  luteolin-7-O-glucuronide 2''-O-glucuronosyltransferase (EC 2.4.1.190)

Comment
  luteolin-7-O-glucuronide 2''-O-glucuronosyltransferase

Cross-references
  RHEA: 14152
